NAD salvage pathway I (PNC VI cycle) (MetaCyc pathway; reactions matched in BKMS-react)

- NAD+ synthase (EC 6.3.1.5) [Escherichia coli K-12 nadE; Bacillus subtilis subsp. subtilis str. 168 nadE]; NAD+ synthase (glutamine-hydrolysing) (EC 6.3.5.1) [Homo sapiens NADSYN1; Mus musculus Nadsyn1; Saccharomyces cerevisiae S288C QNS1; Arabidopsis thaliana At1g55090]: ATP + deamido-NAD+ + L-glutamine + H2O = AMP + diphosphate + NAD+ + L-glutamate
   note: natural substrates, nucleotide
   ids: KEGG R00257; MetaCyc NAD-SYNTH-GLN-RXN; BRENDA BR147
- NMN nucleosidase (EC 3.2.2.14); ADP-ribosyl cyclase/cyclic ADP-ribose hydrolase (EC 3.2.2.6) [Homo sapiens BST1, CD38, IL18RAP, IL18R1, IL1RAP, IL1R1, IL1RL1, IL1RL2, IL1RAPL1, IL1RAPL2, SARM1; Mus musculus Bst1, Cd38, Il18rap, Il18r1, Il1rap, Il1r1, Il1rl1, Il1rl2, Il1rapl1, Il1rapl2, Sarm1; Arabidopsis thaliana ADR2, CHL1, CHS1, CSA1, DSC1, DSC2, LAZ5, PP2A5, PP2A6, PP2A8, RBA1, RLM1A; Bacillus subtilis subsp. subtilis str. 168 yddK]: beta-nicotinamide D-ribonucleotide + H2O = D-ribose 5-phosphate + nicotinamide
   note: natural substrates, nucleotide
   ids: KEGG R01270; MetaCyc NMNNUCLEOSID-RXN; BRENDA BR19226
- nicotinate phosphoribosyltransferase (EC 6.3.4.21) [Homo sapiens NAPRT; Mus musculus Naprt; Saccharomyces cerevisiae S288C NPT1; Escherichia coli K-12 pncB; Arabidopsis thaliana NAPRT1, NAPRT2; Bacillus subtilis subsp. subtilis str. 168 pncB]: nicotinate + 5-phospho-alpha-D-ribose 1-diphosphate + ATP + H2O = beta-nicotinate D-ribonucleotide + diphosphate + ADP + phosphate
   note: natural substrates, nucleotide
   ids: KEGG R01724; MetaCyc NICOTINATEPRIBOSYLTRANS-RXN; BRENDA BR47484
- aryl-acylamidase (EC 3.5.1.13); nicotinamidase (EC 3.5.1.19) [Saccharomyces cerevisiae S288C PNC1; Escherichia coli K-12 pncA; Arabidopsis thaliana NIC1, NIC2, NIC3]; amidase (EC 3.5.1.4) [Saccharomyces cerevisiae S288C AMD2; Arabidopsis thaliana AMI1, At4g34880]: nicotinamide + H2O = nicotinate + NH3
   note: natural substrates
   ids: KEGG R01268; MetaCyc NICOTINAMID-RXN; BRENDA BR26099
- nicotinamide-nucleotide adenylyltransferase (EC 2.7.7.1) [Homo sapiens NMNAT1, NMNAT2, NMNAT3; Mus musculus Nmnat1, Nmnat2, Nmnat3; Saccharomyces cerevisiae S288C NMA1, NMA2, POF1; Escherichia coli K-12 nadR; Arabidopsis thaliana NMNAT]; nicotinate-nucleotide adenylyltransferase (EC 2.7.7.18) [Homo sapiens NMNAT1, NMNAT2, NMNAT3; Mus musculus Nmnat1, Nmnat2, Nmnat3; Saccharomyces cerevisiae S288C NMA1, NMA2; Escherichia coli K-12 nadD; Arabidopsis thaliana NMNAT; Bacillus subtilis subsp. subtilis str. 168 nadD]: ATP + beta-nicotinate D-ribonucleotide = diphosphate + deamido-NAD+
   note: natural substrates
   ids: KEGG R03005; MetaCyc NICONUCADENYLYLTRAN-RXN; SABIO-RK 11646,2857; BRENDA BR47865
- NAD+ synthase (EC 6.3.1.5) [Escherichia coli K-12 nadE; Bacillus subtilis subsp. subtilis str. 168 nadE]; NAD+ synthase (glutamine-hydrolysing) (EC 6.3.5.1) [Homo sapiens NADSYN1; Mus musculus Nadsyn1; Saccharomyces cerevisiae S288C QNS1; Arabidopsis thaliana At1g55090]: ATP + deamido-NAD+ + NH3 = AMP + diphosphate + NAD+
   note: natural substrates
   ids: KEGG R00189; MetaCyc NAD-SYNTH-NH3-RXN; SABIO-RK 13688; BRENDA BR96
- ADP-ribose diphosphatase (EC 3.6.1.13) [Homo sapiens NUDT14, NUDT5, NUDT9; Mus musculus Nudt14, Nudt5, Nudt9; Saccharomyces cerevisiae S288C YSA1; Escherichia coli K-12 nudF; Arabidopsis thaliana At4g24730, NUDT10, NUDT14, NUDT23, NUDT2, NUDT4, NUDT6, NUDT7; Bacillus subtilis subsp. subtilis str. 168 nudF]; FAD diphosphatase (EC 3.6.1.18) [Homo sapiens FLAD1, NUDT6; Mus musculus Flad1, Nudt6; Saccharomyces cerevisiae S288C FPY1; Arabidopsis thaliana NUDT23]; ADP-sugar diphosphatase (EC 3.6.1.21) [Arabidopsis thaliana NUDT14]; NAD+ diphosphatase (EC 3.6.1.22) [Homo sapiens FLAD1, NUDT12, NUDT13, NUDT6; Mus musculus Flad1, Nudt12, Nudt13, Nudt6; Saccharomyces cerevisiae S288C NPY1; Escherichia coli K-12 nudC; Arabidopsis thaliana NUDT10, NUDT19, NUDT1, NUDT2, NUDT4, NUDT6, NUDT7]; UDP-sugar diphosphatase (EC 3.6.1.45) [Escherichia coli K-12 ushA]; nucleotide diphosphatase (EC 3.6.1.9) [Homo sapiens ASMTL, ENPP1, ENPP3, NUDT15; Mus musculus Enpp1, Enpp3, Nudt15; Saccharomyces cerevisiae S288C NPP1, NPP2, YOR111W; Escherichia coli K-12 yhdE, nudI; Bacillus subtilis subsp. subtilis str. 168 maf]; nicotinamide-nucleotide adenylyltransferase (EC 2.7.7.1) [Homo sapiens NMNAT1, NMNAT2, NMNAT3; Mus musculus Nmnat1, Nmnat2, Nmnat3; Saccharomyces cerevisiae S288C NMA1, NMA2, POF1; Escherichia coli K-12 nadR; Arabidopsis thaliana NMNAT]; oligonucleotidase (EC 3.1.13.3); phosphodiesterase I (EC 3.1.4.1) [Homo sapiens ENPP1, ENPP3, FAN1; Mus musculus Enpp1, Enpp3, Fan1; Saccharomyces cerevisiae S288C NPP1, NPP2; Arabidopsis thaliana FAN1]: NAD+ + H2O = 5'-AMP + NMN
   note: natural substrates
   ids: KEGG R00103; MetaCyc NADPYROPHOSPHAT-RXN; SABIO-RK 684; BRENDA BS139758
Gene names in square brackets are Swiss-Prot proteins with that EC number.